Organism: Salmonella typhimurium (strain LT2 / SGSC1412 / ATCC 700720)

Sub-pathway: glycerone phosphate from L-rhamnose
Step 1 of 3: L-rhamnose isomerase, gene rhaA (STM4046), UniProt P27031, EC 5.3.1.14
  L-rhamnopyranose = L-rhamnulose [RHEA:23160]
  Cofactors: Mn(2+)
  Location: Cytoplasm
  Function: Catalyzes the interconversion of L-rhamnose and L-rhamnulose.
  Evidence for the pathway: by sequence model
Step 2 of 3: Rhamnulokinase, gene rhaB (STM4047), UniProt P27030, EC 2.7.1.5
  L-rhamnulose + ATP = L-rhamnulose 1-phosphate + ADP + H(+) [RHEA:20117]
  Cofactors: Mg(2+)
  Function: Involved in the catabolism of L-rhamnose (6-deoxy-L-mannose). Catalyzes the transfer of the gamma-phosphate group from ATP to the 1-hydroxyl group of L-rhamnulose to yield L-rhamnulose 1-phosphate.
  Evidence for the pathway: by sequence model
Step 3 of 3: Rhamnulose-1-phosphate aldolase, gene rhaD (STM4045), UniProt Q8ZKS1, EC 4.1.2.19
  L-rhamnulose 1-phosphate = (S)-lactaldehyde + dihydroxyacetone phosphate [RHEA:19689]
  Cofactors: Zn(2+)
  Location: Cytoplasm
  Evidence for the pathway: by sequence model

Pathway: L-rhamnose degradation (carbohydrate degradation) in Salmonella typhimurium (strain LT2 / SGSC1412 / ATCC 700720).
